Pathway figure: Paracrine and autocrine mechanisms of Akt-mediated tumor-stromal interactions
Paper: Function of Akt/PKB Signaling to Cell Motility, Invasion and the Tumor Stroma in Cancer. Y. Rebecca Chin, et al. Cell Signal. ;21(4):470-476. PMC2719559, F2
Possible Homo sapiens genes, matched automatically to the figure's text: IGF1, CXCR4, CCL5, CCR5

Caption: Paracrine and autocrine mechanisms of Akt-mediated tumor-stromal interactions. Carcinoma cells respond to a variety of ligands released by the tumor stroma, including SDF1 secreted by carcinoma-associated fibroblasts (CAF) and CCL5 secreted by mesenchymal stem cells. Acting through their cognate receptors this induces activation of the PI 3-K and Akt pathway leading to modulation of invasive migration. The Akt pathway also stimulates the transcriptional induction of VEGF which is then secreted and acts in a paracrine manner to stimulate its cognate receptor VEGF-R in endothelial cells. This in turn activates PI 3-K and Akt, with a variety of consequences. Akt phosphorylates the substrate girdin leading to enhanced endothelial cell migration. Akt can also further stimulate the transcriptional induction of VEGF leading to an autocrine loop which amplifies PI 3-K signaling. Akt can also directly stimulate eNOS (endothelial nitric oxidase synthase) to produce nitric oxide (NO), which can function in an amplification loop to further activate Akt. The net effect is enhancement of endothelial cell permeability, migration and angiogenesis.
